One subsystem of iCstr1197FB23 (BioModels MODEL2304270003), a genome-scale metabolic model of Corynebacterium striatum: 2 reactions and 4 genes.

1. Prephenate dehydrogenase, EC 1.3.1.12
   NAD+ + Prephenate → 3-(4-Hydroxyphenyl)pyruvate + CO2 + NADH  (default)
   Genes: I6J27_02260

2. Tyrosine transaminase, EC 2.6.1.1, 2.6.1.5, 2.6.1.57, 2.6.1.9
   2-Oxoglutarate + L-Tyrosine ⇌ 3-(4-Hydroxyphenyl)pyruvate + L-Glutamate  (default)
   Genes: I6J27_12850 or I6J27_13525 or I6J27_04475

Genes: I6J27_02260, I6J27_12850, I6J27_13525, I6J27_04475

Subsystem: Novobiocin biosynthesis